Threonine metabolism in Levilactobacillus brevis
Subsystem of Ankrah2021 - Genome scale metabolic model of Drosophila gut microbe Lactobacillus brevis (BioModels MODEL2002040005), a genome-scale metabolic model of Levilactobacillus brevis. It holds 1 reaction and 1 gene.

- L-Threonine -> Acetaldehyde + Glycine in the cytoplasm. Threonine aldolase (EC 4.1.2.5), encoded by non-geneassociatedreaction.